Regulon: BglR regulon
Species: Deinococcus deserti VCD115
Database: RegPrecise 3
Biological process: Beta-glucosides utilization
Effector: Beta-glucoside
Regulator family: LacI
Regulator locus tag: Deide_00590
Regulog: BglR - Deinococcus-Thermus
Regulator type: Transcription factor
Regulation mode: repressor
Size: 5 genes in 1 operons
Method: comparative genomics reconstruction; positions are relative to the first gene's start codon

Regulated operons:
- bglR-bglE-bglF-bglG-bglB. Site: TCTTGACAGCGCTTTCAAAA at -90 (score 6.3). Genes: bglR (Deide_00590): Transcriptional regulator for beta-glucoside utilization, LacI family; bglE (Deide_00580): Predicted beta-glucoside ABC transporter, periplasmic component; bglF (Deide_00570): Predicted beta-glucoside ABC transporter, permease component; bglG (Deide_00560): Predicted beta-glucoside ABC transporter, permease component; bglB (Deide_00550): Beta-glucosidase (EC 3.2.1.21).
